Curated chemical-gene interactions, Comparative Toxicogenomics Database
Organism: Homo sapiens

The compound results in decreased activity of protein:
- KCNH2 (PMID 24052561)

Interactions in context:
- CYP1A2 protein results in decreased methylation of the compound (PMID 10611143)
- CYP3A4 protein results in decreased methylation of the compound (PMID 10611143)
- the compound promotes the reaction [Lipopolysaccharides results in increased expression of IL1B protein] (PMID 9004165)
- the compound inhibits the reaction [Lipopolysaccharides results in increased expression of IL6 protein] (PMID 9004165)
- the compound inhibits the reaction [Lipopolysaccharides results in increased expression of TNF protein] (PMID 9004165)

Effects on cell and tissue processes:
- the compound results in decreased NIK/NF-kappaB signaling, in Lung, Cell Line, Tumor (PMID 11065173)

Compound: pimobendan (MeSH C041648)
